Schematic diagram illustrating the UPR signal transduction pathway
Targeting Endoplasmic Reticulum Stress in Hypoxia-Induced Cardiac Injury. William Durante. Vascul Pharmacol. 2016 Aug;83:1-3. PMC6605064, F1

Schematic diagram illustrating the UPR signal transduction pathway. Numerous pathophysiological stimuli result in the accumulation of unfolded and misfolded proteins in the ER lumen causing ER stress and the activation of the UPR. The presence of improperly folded proteins leads to the dissociation of GRP78 from the UPR sensors PERK, ATF6, and IRE1, and their activation. Subsequently, the kinase PERK phosphorylates eIF2α and Nrf2 to repress global protein synthesis and oxidative stress, respectively. Interestingly, phosphorylated eIF2α favors the cap-independent translation of the transcription factor ATF4 which promotes the expression of ER chaperones such as GRP78 and GRP94. Upon activation, the transcription factor ATF6 induces the expression of genes involved in protein folding activity (ER chaperones) and protein degradation (ERAD components). In addition, IRE1 splices XBP1 mRNA to mature XBP1 mRNA which is then translated to a potent transcription factor that stimulates the expression of ER chaperones and enzymes that target misfolded proteins for ERAD. IRE1 also degrades certain ER-localized mRNAs through regulated IRE1-dependent decay. Collectively, these actions function in an adaptive manner to reduce the ER protein folding load and redox stress in order to restore ER homeostasis. However, if ER stress is too severe or protracted, all three UPR sensors can induce the expression of the transcription factor CHOP which promotes caspase activation and apoptosis by increasing the expression of pro-apoptotic GADD34 and pro-apoptotic Bcl2 family members while suppressing the expression of anti-apoptotic Bcl2 proteins.

Candidate Homo sapiens genes, from OCR of the figure and alias matching: ATF6, XBP1, EIF2A, ATF4, CP, TCHP, BCL2
